Caption: Metabolic difference between ALL and CLL LSCs. B-ALL LSCs are reliant on Pentose phosphate pathway (PPP) and glycolysis where as T-ALL LSCs rely more on glutamine metabolism. CLL on the other had sees an increase in ROS and is reliant on OXPHOS. Increase in glutathione metabolism is also reported as an antioxidant to the high amount of ROS.
Paper: Deciphering Metabolic Adaptability of Leukemic Stem Cells. Sweta B. Patel, et al. Front Oncol. 2022;12:846149. PMC9213881, F3
Pathway figure: Deciphering Metabolic Adaptability of Leukemic Stem Cells
